Pathway: LPS lipid A biosynthesis
Organism: Marinobacter nauticus (strain ATCC 700491 / DSM 11845 / VT8) (Marinobacter aquaeolei)

Class: Bacterial outer membrane biogenesis

Member: Bifunctional protein GlmU, gene glmU (Maqu_3873), UniProt A1U7H2, EC 2.7.7.23, 2.3.1.157
  alpha-D-glucosamine 1-phosphate + acetyl-CoA = N-acetyl-alpha-D-glucosamine 1-phosphate + CoA + H(+) [RHEA:13725]
  N-acetyl-alpha-D-glucosamine 1-phosphate + UTP + H(+) = UDP-N-acetyl-alpha-D-glucosamine + diphosphate [RHEA:13509]
  Cofactors: Mg(2+)
  Location: Cytoplasm
  Evidence for the pathway: by sequence model
